Ethylamine (cpd00591) in ModelSEED biochemistry

formula C2H8N, charge 1, mass 46.0; SMILES CC[NH3+]; InChIKey QUSNBJAOOMFDIB-UHFFFAOYSA-O

Synonyms: aminoethane; ethanamine; ethanaminium; ethylaminium cation; ethylaminium(1+); ethylammonium

KEGG C00797; MetaCyc ETHANAMINE; ChEBI 566789

Formed in:
- H2O + L-Theanine <=> L-Glutamate + Ethylamine (rxn02097, EC 3.5.1.65)
- H2O + H+ + 2,4-Dihydroxy-6-(N'-ethyl)amino-1,3,5-triazine <=> Ethylamine + Cyanuric acid (rxn03858, EC 3.5.99.-)
- H2O + O2 + N-Ethylglycine => H2O2 + Glyoxalate + Ethylamine (rxn04094, EC 1.4.3.19)
- H+ [outside] + Ethylamine [outside] <=> H+ [inside] + Ethylamine [inside] (rxn05710)
- H+ + diethylamine N-oxide => Acetaldehyde + Ethylamine (rxn41100)
Consumed in:
- ATP + L-Glutamate + Ethylamine <=> ADP + Phosphate + H+ + L-Theanine (rxn02096, EC 6.3.1.6)
- Ethylamine + N-Isopropylammelide => H2O + H+ + Hydroxyatrazine (rxn03845, EC 3.5.4.43, 3.5.99.3)
- NADPH + O2 + H+ + Ethylamine => H2O + NADP + NH3 + Acetaldehyde (rxn42123)